Thermodynamics of the reactions of UDParabinose 4-epimerase (EC 5.1.3.5), NIST TECRDB

UDP-L-arabinose(aq) = UDP-D-xylose(aq)
  Fan D.-F.; Feingold D.S.; Plant Physiol.; 44 599 (1969). Method: gas-liquid chromatography. Buffer: phosphate (0.075 mol dm-3).
  - K' 1.25, T 303.15 K, pH 8, rating B
UDP-L-arabinose(aq) = UDP-D-xylose(aq)
  Salo W.L.; Nordin J.H.; Peterson D.R.; Bevill R.D.; Kirkwood S.; Biochim. Biophys. Acta; 151 484 (1968). Method: chromatography and spectrophotometry. Buffer: glycine (0.24 mol dm-3) + NaOH.
  - K' 0.94, T 310.15 K, pH 8.7, rating C
UDP-L-arabinose(aq) = UDP-D-xylose(aq)
  Feingold D.S.; Neufeld E.F.; Hassid W.Z.; J. Biol. Chem.; 235 910 (1960). Method: electrophoresis and radioactivity. Buffer: Tris (0.08 mol dm-3) + HCl.
  - K' 1, T 310.15 K, pH 7.5, rating B